eugenol and isoeugenol biosynthesis

Organisms with evidence: Saccharomyces cerevisiae S288C, Petunia x hybrida, Clarkia breweri, Ocimum basilicum, Pimpinella anisum
Source: MetaCyc

Reactions in order:
1. coniferyl alcohol + acetyl-CoA => coniferyl acetate + coenzyme A (EC 2.3.1.224; RXN-9244)
   enzyme: coniferyl alcohol acetyltransferase [Saccharomyces cerevisiae], encoded by ATF1 (YOR377W); located in membrane
   enzyme: coniferyl alcohol acetyltransferase, gene not recorded
   enzyme: coniferyl acohol acetyltransferase [Petunia x hybrida], encoded by CFAT (A1XWY7)
2. coniferyl acetate + NADPH => eugenol + acetate + NADP+ (EC 1.1.1.318; RXN-9245)
   enzyme: Cb-eugenol synthase [Clarkia breweri], encoded by CbEGS2 (B2WSN0), CbEGS1 (B2WSM9)
   enzyme: eugenol synthase [Ocimum basilicum], encoded by EGS1 (Q15GI4); activated by Cu2+, 4-bromo-cinnamyl acetate; inhibited by Zn2+
   enzyme: eugenol synthase [Pimpinella anisum], encoded by AIS1 (B8RCD2); inhibited by Fe2+, Zn2+, Cu2+
   enzyme: eugenol synthase [Petunia x hybrida], encoded by EGS1 (B2WSN1)
3. coniferyl acetate + NADPH => isoeugenol + acetate + NADP+ (EC 1.1.1.319; RXN-9246)
   enzyme: Cb-isoeugenol synthase [Clarkia breweri], encoded by CbIGS1 (B2WSM8)
   enzyme: isoeugenol synthase [Petunia x hybrida], encoded by IGS1 (Q15GI3); inhibited by Cu2+, Zn2+
   follows step 1

Genes (8): ATF1, CFAT, CbEGS2, EGS1, AIS1, CbEGS1, CbIGS1, IGS1

Identifier: PWY-5859
Pathway class: Cinnamate Biosynthesis
Linked pathways: coniferyl alcohol -> phenylpropanoid biosynthesis
Expected taxonomic range: Viridiplantae
